Organism: Aliivibrio fischeri (strain MJ11) (Vibrio fischeri)

Sub-pathway: L-threonine from L-aspartate
Step 4 of 5: Homoserine kinase, gene thrB (VFMJ11_2223), UniProt B5FAK1, EC 2.7.1.39
  L-homoserine + ATP = O-phospho-L-homoserine + ADP + H(+) [RHEA:13985]
  Location: Cytoplasm
  Function: Catalyzes the ATP-dependent phosphorylation of L-homoserine to L-homoserine phosphate.
  Evidence for the pathway: by sequence model

Pathway: L-threonine biosynthesis (amino-acid biosynthesis) in Aliivibrio fischeri (strain MJ11) (Vibrio fischeri).
